Organism: Janthinobacterium sp. (strain Marseille) (Minibacterium massiliensis)

Member: Glycerol-3-phosphate dehydrogenase [NAD(P)+], gene gpsA (mma_3217), UniProt A6T310, EC 1.1.1.94
  dihydroxyacetone phosphate + NADH + H(+) => sn-glycerol 3-phosphate + NAD(+) [RHEA:11092]
  dihydroxyacetone phosphate + NADPH + H(+) => sn-glycerol 3-phosphate + NADP(+) [RHEA:11096]
  Location: Cytoplasm
  Evidence for the pathway: by sequence model

Pathway: glycerophospholipid metabolism (membrane lipid metabolism) in Janthinobacterium sp. (strain Marseille) (Minibacterium massiliensis).
